MNXR177708: RXN0-5460.c

Reaction: (2S)-2-hydroxy-3,4-dioxopentyl phosphate = 2-phosphoglycolate + an unknown C3 fragment
Not balanced or not checked.
Compounds:
- (2S)-2-hydroxy-3,4-dioxopentyl phosphate (MNXM101151; chebi:71677), C5H7O7P, charge -2, SMILES CC(=O)C(=O)[C@@H](O)COP(=O)([O-])[O-]
- 2-phosphoglycolate (MNXM2074; chebi:58033), C2H2O6P, charge -3, SMILES O=C([O-])COP(=O)([O-])[O-]
- an unknown C3 fragment (MNXM491486; seedM:cpd26084)

The same reaction in each source database:
- ModelSEED rxn26349 (RXN0-5460.c): 4-hydroxy-2,3-pentanedione-5-phosphate = 2-Phosphoglycolate + an unknown C3 fragment
